Sla2 (MGI:MGI:1925049)
GO-CAM causal activity model. Organism: Mus musculus.

Annotated activities:
- Sla2 acts causally upstream of or within T cell activation [direct assay: PMID 12024036]
- Sla2 has protein binding [physical interaction: PMID 11891219]
- Sla2 has protein-macromolecule adaptor activity [sequence similarity: PMID 11891219]
Other statements:
- Sla2 (located in cytoplasmic vesicle) [direct assay: PMID 12024036]
- Sla2 (located in late endosome) [direct assay: PMID 12024036]
- Sla2 (located in plasma membrane) [direct assay: PMID 12024036]